Nr1i2, nuclear receptor subfamily 1, group I, member 2 (Mus musculus)
============================================================

Lipid-related gene in the LIPID MAPS Proteome Database (LMP001700). Gene ID 18171. UniProt O54915.

Synonyms: PXR; PXR.1; PXR.2; PXR1; SXR; mPXR
Alternate names: nuclear receptor subfamily 1 group I member 2; Pregnane X receptor; orphan nuclear receptor PXR
Map Location: 16 B3 16
Function: Nuclear receptor that binds and is activated by a variety of endogenous and xenobiotic compounds. Transcription factor that activates the transcription of multiple genes involved in the metabolism and secretion of potentially harmful xenobiotics, endogenous compounds and drugs. Response to specific ligands is species-specific, due to differences in the ligand- binding domain. Binds to a response element in the promoters of the CYP3A4 and ABCB1/MDR1 genes (By similarity). Activated by naturally occurring steroids such as pregnenolone and progesterone, the cholesterol metabolite 5-beta-cholestane-3- alpha,7-alpha,12-alpha-triol, synthetic glucocorticoids and antiglucocorticoids and 16-alpha-carbonitrile (PCN). {ECO:0000250, ECO:0000269 PubMed:12569201, ECO:0000269 PubMed:19297428}.
Similarity: Belongs to the nuclear hormone receptor family. NR1 subfamily. {ECO:0000305}.
Similarity: Contains 1 nuclear receptor DNA-binding domain. {ECO:0000255 PROSITE-ProRule:PRU00407}.
Subcellular Location: Nucleus {ECO:0000255 PROSITE- ProRule:PRU00407}.
Subunit: Heterodimer with RXRA. Interacts with NCOA1 (By similarity). {ECO:0000250}.
Reactome pathways: Generic Transcription Pathway; Nuclear Receptor transcription pathway
GO function: drug binding (ISS); ligand-activated sequence-specific DNA binding RNA polymerase II transcription factor activity (ISS); RNA polymerase II regulatory region sequence-specific DNA binding (IEA); RNA polymerase II transcription regulatory region sequence-specific DNA binding transcription factor activity involved in positive regulation of transcription (IEA); steroid hormone receptor activity (IEA); zinc ion binding (IEA)
GO process: drug export (ISS); exogenous drug catabolic process (ISS); negative regulation of transcription, DNA-templated (ISO); positive regulation of gene expression (IMP); positive regulation of transcription, DNA-templated (ISS); xenobiotic metabolic process (ISS); xenobiotic transport (ISS)
GO component: nucleus (IEA)
Domains: Nuclear hormone receptor, ligand-binding; Nuclear hormone receptor, ligand-binding, core; Steroid hormone receptor; Zinc finger, NHR/GATA-type; Zinc finger, nuclear hormone receptor-type